A compound

Properties
* Formula: C15H10O5
* Exact mass: 270.0528
* Mol weight: 270.24

Classification
* Lipids > PK  Polyketides > PK13 Aromatic polyketides > PK1304 Anthracenes and phenanthrenes
* Phytochemical compounds > Polyketides > Anthraquinones > Anthraquinone type

The compound described above: Morindone
KEGG compound C10376
Also called: 1,2,5-Trihydroxy-6-methyl-9,10-anthracenedione

Cross-references
* CAS: 478-29-5
* PubChem: 12562
* ChEBI: 7000
* KNApSAcK: C00002844
* J-GLOBAL: J960.825G
